Organism: Arabidopsis thaliana

Receptors in cell-cell communication lists:
- AGP3 (Classical arabinogalactan protein 3): listed by PlantPhoneDB; from STRING
- PIP2A: listed by PlantPhoneDB; from BIOGRID

Ligand: AT5G17820